Nrxn3 (MGI:MGI:1096389)
GO-CAM causal activity model. Organism: Mus musculus.

Annotated activities:
- Nrxn3 has calcium channel regulator activity [genetic interaction: PMID 12827191]
- Nrxn3 acts causally upstream of or within neurotransmitter secretion [genetic interaction: PMID 12827191]
- Nrxn3 acts causally upstream of or within synapse assembly [genetic interaction: PMID 12827191]
- Nrxn3 acts causally upstream of or within chemical synaptic transmission [genetic interaction: PMID 12827191]
Other statements:
- Nrxn3 (located in presynaptic membrane) [sequence alignment: PMID 12827191]
- Nrxn3 (part of protein-containing complex) [physical interaction: PMID 24613359]